Curated chemical-gene interactions, Comparative Toxicogenomics Database
Organism: Homo sapiens

The compound results in increased expression of protein:
- GYPA (PMID 25058688)

Compound: apigetrin (MeSH C057792)
